chromane biosynthetic gene cluster from Daldinia eschscholzii IFB-TL01 (MIBiG BGC0001907)

Organism: Daldinia eschscholzii IFB-TL01 (NCBI taxon 1169046)
Biosynthetic class: PKS
Locus: KV884643.1, positions 341000-385000
Annotation: completeness unknown, quality questionable.

Compounds
- chromane

Genes, in cluster order
- gene1
- gene2. predicted role: transport
- gene3. predicted role: biosynthetic, additional
- gene4. predicted role: biosynthetic; domain order PKS_KS(Iterative-KS) - PKS_AT - PKS_DH - cMT - PKS_KR - PKS_PP
- gene5. predicted role: biosynthetic; domain order PKS_KS(Iterative-KS)
- gene6. domain order cMT

References: PMID 30746075